Hydrogen sulfide biosynthesis in Xanthomonas oryzae pv. oryzae (strain PXO99A)

Class: Sulfur metabolism

Sub-pathway: sulfite from sulfate
Step 1 of 3: Sulfate adenylyltransferase subunit 2, gene cysD (PXO_02134), UniProt B2SI03, EC 2.7.7.4
  sulfate + ATP + H(+) = adenosine 5'-phosphosulfate + diphosphate [RHEA:18133]
  Function: With CysN forms the ATP sulfurylase (ATPS) that catalyzes the adenylation of sulfate producing adenosine 5'-phosphosulfate (APS) and diphosphate, the first enzymatic step in sulfur assimilation pathway. APS synthesis involves the formation of a high-energy phosphoric-sulfuric acid anhydride bond driven by GTP hydrolysis by CysN coupled to ATP hydrolysis by CysD.
  Evidence for the pathway: by sequence model
Step 3 of 3: Phosphoadenosine 5'-phosphosulfate reductase, gene cysH (PXO_02131), UniProt B2SI06, EC 1.8.4.8
  [thioredoxin]-disulfide + sulfite + adenosine 3',5'-bisphosphate + 2 H(+) = [thioredoxin]-dithiol + 3'-phosphoadenylyl sulfate [RHEA:11724]
  Location: Cytoplasm
  Evidence for the pathway: by sequence model

Sub-pathway: hydrogen sulfide from sulfite (NADPH route)
Step 1 of 1: Sulfite reductase [NADPH] hemoprotein beta-component, gene cysI (PXO_02132), UniProt B2SI05, EC 1.8.1.2
  hydrogen sulfide + 3 NADP(+) + 3 H2O = sulfite + 3 NADPH + 4 H(+) [RHEA:13801]
  Cofactors: siroheme, [4Fe-4S] cluster
  Evidence for the pathway: by sequence model
